Curated chemical-gene interactions, Comparative Toxicogenomics Database
Organism: Mus musculus

Interactions in context:
- the compound inhibits the reaction [allyl alcohol results in increased activity of GPT protein] (PMID 3795300)
- the compound inhibits the reaction [bromobenzene results in increased activity of GPT protein] (PMID 3795300)
- the compound inhibits the reaction [Chloroform results in increased activity of GPT protein] (PMID 3795300)
- the compound inhibits the reaction [Dimethylnitrosamine results in increased activity of GPT protein] (PMID 3795300)
- the compound inhibits the reaction [Thioacetamide results in increased activity of GPT protein] (PMID 3795300)

Compound: diisopropyl 1,3-dithiol-2-ylidenemalonate (MeSH C024808)
